Pathway figure: Scheme illustrating the proposed mechanism by which ET-1 increases phenylephrine-induced contraction in hypertension and the effect of PPARG activation
Paper: Pioglitazone Modulates the Vascular Contractility in Hypertension by Interference with ET-1 Pathway. Roberto Palacios-Ramírez, et al. Sci Rep. 2019;9:16461. PMC6848177, F10

Caption: Scheme illustrating the proposed mechanism by which ET-1 increases phenylephrine-induced contraction in hypertension and the effect of PPARγ activation. In segments from hypertensive rats, ET-1, acting on ETA receptors, increases NOX-1 mRNA levels and NADPH oxidase activity through NFκB and AP-1 activation in vascular smooth muscle cells. This enhanced ROS production induces COX-2 expression that together with augmented PGIS expression lead to PGI2-dependent activation of TP receptors that increases the contraction induced by phenylephrine; in addition, the increased oxidative stress reduces NO bioavailability, which also contributes to ET-induced effects on phenylephrine response. After pioglitazone treatment, there is a reduction of smooth muscle ETA levels and an increase of endothelial ETB. In these conditions, ET-1, acting on ETB, increases NO production; the reduction of oxidative stress due to attenuated NFκB and AP-1 activities induced by pioglitazone contributes to decrease COX-2 expression and to increase NO bioavailability; these mechanisms play a role in the reduction induced by ET-1 of the phenylephrine response observed after pioglitazone treatment.
